Ncoa1 (MGI:MGI:1276523)
GO-CAM causal activity model. Organism: Mus musculus.

Annotated activities:
- Ncoa1 has DNA binding [direct assay: PMID 15681609]
- Ncoa1 has chromatin binding [direct assay: PMID 12446761]
- Ncoa1 has chromatin binding; input Mc2r [direct assay: PMID 16109736]
- Ncoa1 acts causally upstream of or within cellular response to Thyroglobulin triiodothyronine [genetic interaction: PMID 24550004]
- Ncoa1 acts causally upstream of or within positive regulation of DNA-templated transcription [sequence orthology: PMID 11891224]
- Ncoa1 acts causally upstream of or within regulation of thyroid hormone receptor signaling pathway [genetic interaction: PMID 24550004]
- Ncoa1 acts causally upstream of or within labyrinthine layer morphogenesis [genetic interaction: PMID 20685850]
- Ncoa1 acts causally upstream of or within positive regulation of transcription by RNA polymerase II [direct assay: PMID 10934189]
- Ncoa1 has protein binding; input Nr4a1 [physical interaction: PMID 15155786]
- Ncoa1 has protein binding; input Nr1i3 [physical interaction: PMID 11891224]
- Ncoa1 has protein binding; input Tead2 [physical interaction: PMID 10934189]